Oxidative stress and redox pathway
Organism: Mus musculus. WikiPathways WP4466.
Classified as: glutathione biosynthetic pathway; classic metabolic pathway; glutathione metabolic pathway; glutathione antioxidant pathway

This pathway represents biology relevant to glutathione, including biosynthesis, metabolism, redox cycle, uptake, glutathionylation and acivicin inhibition. 
Glutathione is an antioxidant that is synthesized in eukaryotes from L-cysteine, L-glutamic acid, and glycine in a two-step process involving gamma-glutamylcysteine synthetase and glutathione synthetase. Glutathione prevents cellular damage by acting as an electron donor to neutralize reactive oxygen species. Reactive glutathione is produced, which then reacts with another reactive glutathione molecule to produce glutathione disulfide, GSSG.
It was based partly on WP164 and WP1770, with information added from literature. 
This pathway was created as a part of Mendiola et cl, pictured in fig 5.

Steps of the pathway:
- Glutamate -> Glutamate (catalysed by Slc1a2)
- Glutamate -> Glutamate
- Glutamate -> Glutamate (catalysed by Slc7a11; System Xc- is an antiporter that transports Cystine in and glutamate out. https://en.wikipedia.org/wiki/SLC7A11)
- Glutamate + Cysteine -> g-Glutamylcysteine (catalysed by (Gclc, Gclm))
- g-Glutamylcysteine -> GSH (also taking part, side not shown in the drawing: Glycine; catalysed by Gss)
- GSH -| (Gclc, Gclm) (PMID 22500213)
- GSH -> GSH (catalysed by (Abcc2 (Gm10768), Abcc5, Slco1a1, Slco2a1); PMID 23770340, 18786560)
- GSH -> GSH conjugates (catalysed by (Gsto1, Gstp1, Gstt1, Gsta1, Mgst1, Gstm2, Gstt2, Gstt3, Gstm1, Gstm3, Gstm4, Gstm5, Gstm6, Gstm7, Gsta2, Gsta3, Gsta4, Gstp2, Gsto2, Mgst2, Mgst3, Hpgds, Gstk1))
- GSH + H₂O₂ -> GSSG + H₂O (catalysed by (Gpx5, Gpx1, Gpx4, Gpx2, Gpx3, Gpx6, Gpx7, Gpx8), (Grxcr2, Grxcr1))
- GSH + Amino acid => Cysteinyl-glycine + Glutamyl amino acid (catalysed by (Ggt5, Ggt6, Ggt7, Ggt1); PMID 23770340)
- Cysteinyl-glycine -> Cysteine + Glycine (catalysed by (Lap3, Anpep))
- Cysteine -> Cystine (dashed line)
- Cystine -> Cystine (catalysed by Slc7a11; PMID 24647116)
- Cystine => Cysteine (dashed line)
- GSSG + NADPH -> GSH + NADP+ (catalysed by Gsr)
- Glutamine => Glutamine (catalysed by Slc1a5)
- Glutamine -> Glutamate (catalysed by Gls)
- Cd44 -> Slc7a11
- Glycine -> Glycine (catalysed by (Slc6a9, Slc6a5); dashed line)
- Glutamyl amino acid -> 5-Oxoproline (catalysed by Ggct)
- 5-Oxoproline -> Glutamate (catalysed by Oplah)
- Homocysteine -> Cysteine (also taking part, side not shown in the drawing: Serine; catalysed by Cbs; dashed line; PMID 23770340)
- acivicin -| (Ggt5, Ggt6, Ggt7, Ggt1)
- Nrf1 => Gclc (PMID 15988009)
- Keap1 -| Nrf2 (Nfe2l2) (PMID 27579494)
- Nrf2 (Nfe2l2) -> Gclc (Nrf2 controls the expression of Gclc and Gclm; PMID 24647116, 15988009)
- Nrf2 (Nfe2l2) => Gclm (PMID 15988009)
- NADPH -> NADP+ (catalysed by Cybb:Cyba:Rac1:Ncf4:Ncf1:Ncf2:GTP:S100a8:S100a9 complex)
- O₂- -> O₂ (catalysed by (Sod1, Sod2))
- H₂O₂ -> Nrf2 (Nfe2l2)
- Nrf2 (Nfe2l2) -> (G6pdx, Idh1, Idh2, G6pd2, Pgd) (Nrf2 controls expression of PGd, Idh1, G6pd, Me1; PMID 24647116)
- Nrf2 (Nfe2l2) -> Gsr (Nrf2 controls expression of PGd, Idh1, G6pd, Me1; PMID 24647116)
- Nrf2 (Nfe2l2) -> (Gpx5, Gpx1, Gpx4, Gpx2, Gpx3, Gpx6, Gpx7, Gpx8) (Nrf2 controls expression of Gpx2; PMID 24647116)
- Alox5 is linked to Gsr (Predicted interaction (GenMANIA); PMID 18818725)
- H₂O₂ -> H₂O (catalysed by (Prdx1, Prdx2, Prdx3, Prdx4, Prdx5, Prdx6, Prdx6b))
- (Txnrd1, Txnrd2, Txnrd3) -> Txn1 (dashed line)
- Txn1 -> (Prdx1, Prdx2, Prdx3, Prdx4, Prdx5, Prdx6, Prdx6b) (dashed line)
- NADP+ -> NADPH (catalysed by (G6pdx, Idh1, Idh2, G6pd2, Pgd))
- Foxp3 -> Ctla4 (TF targeting of Idh1 per AW analysis)
- Ctla4 -> Gsr (dashed line)
- Nrf1 -> (Gsto1, Gstp1, Gstt1, Gsta1, Mgst1, Gstm2, Gstt2, Gstt3, Gstm1, Gstm3, Gstm4, Gstm5, Gstm6, Gstm7, Gsta2, Gsta3, Gsta4, Gstp2, Gsto2, Mgst2, Mgst3, Hpgds, Gstk1)
- Nrf1 -> (Gpx5, Gpx1, Gpx4, Gpx2, Gpx3, Gpx6, Gpx7, Gpx8) (PMID 20215646)
- O₂- -> O₂ (catalysed by Sod3)
- O₂ -> O₂- (catalysed by Cybb:Cyba:Rac1:Ncf4:Ncf1:Ncf2:GTP:S100a8:S100a9 complex)

Also drawn, without a connecting line: (Ptgs1, Ptgs2)

Gene products (92): Gpx5, Prdx1, Txn1, Keap1, Grxcr2, Cd44, Gss, Oplah, Slc1a2, Slc7a11, Foxp3, Gsto1, Gstp1, Gpx1, Slc1a5, Grxcr1, Gpx4, Gpx2, G6pdx, Slc6a9, Gclc, Nfe2l2, Alox5, Nrf1, Gstt1, Gsta1, Gsr, Cbs, Idh1, Mgst1, Gstm2, Gls, Gclm, Ggct, Gpx3, Gpx6, Gpx7, Gpx8, Idh2, G6pd2, Pgd, Gstt2, Gstt3, Gstm1, Gstm3, Gstm4, Gstm5, Gstm6, Gstm7, Gsta2, Gsta3, Gsta4, Gstp2, Gsto2, Mgst2, Mgst3, Hpgds, Gstk1, Ggt5, Ggt6, Ggt7, Ggt1, Gm10768, Abcc5, Lap3, Anpep, Slc6a5, Slco1a1, Slco2a1, Ctla4, Cybb, Cyba, Rac1, Ncf4, Ncf1, Ncf2, Prdx2, Prdx3, Prdx4, Prdx5, Prdx6, Prdx6b, Ptgs1, Ptgs2, S100a8, S100a9, Sod1, Sod2, Sod3, Txnrd1, Txnrd2, Txnrd3

Small molecules: GSH conjugates, Glutamine, Glutamate, NADPH, NADP+, Serine, H₂O, H₂O₂, Cystine, GSH, Glutamyl amino acid, Glycine, Cysteine, GSSG, acivicin, O₂, g-Glutamylcysteine, 5-Oxoproline, Homocysteine, Amino acid, Cysteinyl-glycine, O₂-, GTP

Diagram labels: Glutamate export via Slc7a11; Biosynthesis; Glutathionylation; Redox cycle
Notes on components:
- Cd44: CD44 interacts with and stabilizes XCT
- Slc7a11: System Xc- is an antiporter that transports Cystine in and glutamate out. https://en.wikipedia.org/wiki/SLC7A11
- Ggt1: (5-L-Glutamyl)-L-amino acid
Literature for components:
- Cd44: PMID 24287781
- Ctla4: PMID 21037289
References:
- Lushchak VI (2012) Glutathione homeostasis and functions: potential targets for medical interventions. J Amino Acids. PMID 22500213
- Andrew S. Mendiola et al. (2020) Transcriptional profiling and therapeutic targeting of oxidative stress in neuroinflammation . PMID 32284594
- Ballatori N et al. (2009) Plasma membrane glutathione transporters and their roles in cell physiology and pathophysiology. Mol Aspects Med. PMID 18786560
- Yan Z et al. (2010) Regulatory T cells interfere with glutathione metabolism in dendritic cells and T cells. J Biol Chem. PMID 21037289
- Sykiotis GP et al. (2010) Stress-activated cap'n'collar transcription factors in aging and human disease. Sci Signal. PMID 20215646
- Morales Pantoja IE et al. (2016) Nrf2-dysregulation correlates with reduced synthesis and low glutathione levels in experimental autoimmune encephalomyelitis. J Neurochem. PMID 27579494
- Guan Y et al. (2008) A genomewide functional network for the laboratory mouse. PLoS Comput Biol. PMID 18818725
- Yang H et al. (2005) Nrf1 and Nrf2 regulate rat glutamate-cysteine ligase catalytic subunit transcription indirectly via NF-kappaB and AP-1. Mol Cell Biol. PMID 15988009
- Gorrini C et al. (2013) Modulation of oxidative stress as an anticancer strategy. Nat Rev Drug Discov. PMID 24287781
- Timme-Laragy AR et al. (2013) Glutathione redox dynamics and expression of glutathione-related genes in the developing embryo. Free Radic Biol Med. PMID 23770340
- Hayes JD et al. (2014) The Nrf2 regulatory network provides an interface between redox and intermediary metabolism. Trends Biochem Sci. PMID 24647116